5-chloro-1-(4-chlorobenzyl)-3-(phenylthio)indole-2-carboxylic acid
Rattus norvegicus, Comparative Toxicogenomics Database, MeSH C479635

5-chloro-1-(4-chlorobenzyl)-3-(phenylthio)indole-2-carboxylic acid results in decreased expression of mRNA:
- Mcm6, Mcm7 (PMID 12677008)

Interactions in context:
- E2F1 protein inhibits the reaction [5-chloro-1-(4-chlorobenzyl)-3-(phenylthio)indole-2-carboxylic acid inhibits the reaction [[PDGFB protein co-treated with INS1 protein] results in increased expression of MCM7 mRNA]] (PMID 12677008)
- E2F1 protein inhibits the reaction [5-chloro-1-(4-chlorobenzyl)-3-(phenylthio)indole-2-carboxylic acid inhibits the reaction [[PDGFB protein co-treated with INS1 protein] results in increased expression of MCM7 protein]] (PMID 12677008)
- 5-chloro-1-(4-chlorobenzyl)-3-(phenylthio)indole-2-carboxylic acid inhibits the reaction [[PDGFB protein co-treated with INS1 protein] results in increased expression of MCM6 mRNA] (PMID 12677008)
- 5-chloro-1-(4-chlorobenzyl)-3-(phenylthio)indole-2-carboxylic acid inhibits the reaction [[PDGFB protein co-treated with INS1 protein] results in increased expression of MCM7 mRNA] (PMID 12677008)
- 5-chloro-1-(4-chlorobenzyl)-3-(phenylthio)indole-2-carboxylic acid inhibits the reaction [[PDGFB protein co-treated with INS1 protein] results in increased expression of MCM7 protein] (PMID 12677008)
- 5-chloro-1-(4-chlorobenzyl)-3-(phenylthio)indole-2-carboxylic acid inhibits the reaction [[PDGFB protein co-treated with INS1 protein] results in increased phosphorylation of RB1 protein] (PMID 12677008)

Effects on cell and tissue processes:
- 5-chloro-1-(4-chlorobenzyl)-3-(phenylthio)indole-2-carboxylic acid inhibits the reaction [[PDGFB protein co-treated with INS1 protein] results in increased cell population proliferation], in Aorta, Myocytes, Smooth Muscle, Cells, Cultured (PMID 12677008)
- 5-chloro-1-(4-chlorobenzyl)-3-(phenylthio)indole-2-carboxylic acid inhibits the reaction [[PDGFB protein co-treated with INS1 protein] results in increased DNA biosynthetic process], in Aorta, Myocytes, Smooth Muscle, Cells, Cultured (PMID 12677008)
